Alkbh4 (MGI:MGI:1919291)
GO-CAM causal activity model. Organism: Mus musculus.

Annotated activities:
- Alkbh4 has not 2-oxoglutarate-dependent dioxygenase activity [direct assay: PMID 16174769]